N-terminal L-methionyl-[protein] + acetyl-CoA = N-terminal N(alpha)-acetyl-L-methionyl-[protein] + CoA + H(+)
Rhea reaction RHEA:75239

Left side:
- N-terminal L-methionyl-[protein]: GENERIC:18493; reactive part N-terminal L-methionine residue (CHEBI:64731)
- acetyl-CoA [acetyl-CoA(4−)]: CHEBI:57288; formula C23H34N7O17P3S, charge -4; SMILES CC(=O)SCCNC(=O)CCNC(=O)[C@H](O)C(C)(C)COP(=O)([O-])OP(=O)([O-])OC[C@H]1O[C@@H](n2cnc3c(N)ncnc32)[C@H](O)[C@@H]1OP(=O)([O-])[O-]
Right side:
- N-terminal N(alpha)-acetyl-L-methionyl-[protein]: GENERIC:18494; reactive part N-terminal N(alpha)-acetyl-L-methionine residue (CHEBI:133414)
- CoA [coenzyme A(4−)]: CHEBI:57287; formula C21H32N7O16P3S, charge -4; SMILES CC(C)(COP(=O)([O-])OP(=O)([O-])OC[C@H]1O[C@@H](n2cnc3c(N)ncnc32)[C@H](O)[C@@H]1OP(=O)([O-])[O-])[C@@H](O)C(=O)NCCC(=O)NCCS
- H(+) [hydron]: CHEBI:15378; formula H, charge 1; SMILES [H+]
Reaction SMILES (left to right): *C(=O)[C@@H]([NH3+])CCSC.CC(=O)SCCNC(=O)CCNC(=O)[C@H](O)C(C)(C)COP(=O)([O-])OP(=O)([O-])OC[C@H]1O[C@@H](N2C=NC3=C2N=CN=C3N)[C@H](O)[C@@H]1OP(=O)([O-])[O-]>>*C(=O)[C@H](CCSC)NC(C)=O.CC(C)(COP(=O)([O-])OP(=O)([O-])OC[C@H]1O[C@@H](N2C=NC3=C2N=CN=C3N)[C@H](O)[C@@H]1OP(=O)([O-])[O-])[C@@H](O)C(=O)NCCC(=O)NCCS.[H+]
Status: approved, chemically balanced.
Gene Ontology function: GO:0120518 protein N-terminal-methionine acetyltransferase activity
Specific form of: an N-terminal L-alpha-aminoacyl-[protein] + acetyl-CoA = N-terminal N(alpha)-acetyl-L-alpha-aminoacyl-[protein] + CoA + H(+) (RHEA:21028)
General form of 15 reaction(s):
- N-terminal L-methionyl-L-aspartyl-[protein] + acetyl-CoA = N-terminal N(alpha)-acetyl-L-methionyl-L-aspartyl-[protein] + CoA + H(+) (RHEA:50480)
- N-terminal L-methionyl-L-asparaginyl-[protein] + acetyl-CoA = N-terminal N(alpha)-acetyl-L-methionyl-L-asparaginyl-[protein] + CoA + H(+) (RHEA:50484)
- N-terminal L-methionyl-L-glutamyl-[protein] + acetyl-CoA = N-terminal N(alpha)-acetyl-L-methionyl-L-glutamyl-[protein] + CoA + H(+) (RHEA:50488)
- N-terminal L-methionyl-L-glutaminyl-[protein] + acetyl-CoA = N-terminal N(alpha)-acetyl-L-methionyl-L-glutaminyl-[protein] + CoA + H(+) (RHEA:50492)
- N-terminal L-methionyl-L-leucyl-[protein] + acetyl-CoA = N-terminal N(alpha)-acetyl-L-methionyl-L-leucyl-[protein] + CoA + H(+) (RHEA:50520)
- N-terminal L-methionyl-L-isoleucyl-[protein] + acetyl-CoA = N-terminal N(alpha)-acetyl-L-methionyl-L-isoleucyl-[protein] + CoA + H(+) (RHEA:50524)
- N-terminal L-methionyl-L-phenylalanyl-[protein] + acetyl-CoA = N-terminal N(alpha)-acetyl-L-methionyl-L-phenylalanyl-[protein] + CoA + H(+) (RHEA:50528)
- N-terminal L-methionyl-L-tyrosyl-[protein] + acetyl-CoA = N-terminal N(alpha)-acetyl-L-methionyl-L-tyrosyl-[protein] + CoA + H(+) (RHEA:50532)
- N-terminal L-methionyl-L-tryptophyl-[protein] + acetyl-CoA = N-terminal N(alpha)-acetyl-L-methionyl-L-tryptophyl-[protein] + CoA + H(+) (RHEA:50560)
- N-terminal L-methionyl-L-alanyl-[protein] + acetyl-CoA = N-terminal N(alpha)-acetyl-L-methionyl-L-alanyl-[protein] + CoA + H(+) (RHEA:50564)
- N-terminal L-methionyl-L-seryl-[protein] + acetyl-CoA = N-terminal N(alpha)-acetyl-L-methionyl-L-seryl-[protein] + CoA + H(+) (RHEA:50568)
- N-terminal L-methionyl-L-valyl-[protein] + acetyl-CoA = N-terminal N(alpha)-acetyl-L-methionyl-L-valyl-[protein] + CoA + H(+) (RHEA:50572)
- N-terminal L-methionyl-L-threonyl-[protein] + acetyl-CoA = N-terminal N(alpha)-acetyl-L-methionyl-L-threonyl-[protein] + CoA + H(+) (RHEA:50576)
- N-terminal L-methionyl-L-lysyl-[protein] + acetyl-CoA = N-terminal N(alpha)-acetyl-L-methionyl-L-lysyl-[protein] + CoA + H(+) (RHEA:50580)
- N-terminal L-methionyl-[transmembrane protein] + acetyl-CoA = N-terminal N(alpha)-acetyl-L-methionyl-[transmembrane protein] + CoA + H(+) (RHEA:50604)

Enzymes curated in Swiss-Prot (6 proteins, 1 organisms):
- Arabidopsis thaliana (Mouse-ear cress): NSI, GCN5-related N-acetyltransferase 2, chloroplastic (Q7X9V3; experimental; PMID:32633465); GNAT6, GCN5-related N-acetyltransferase 6, chloroplastic (Q8GUT5; experimental; PMID:32633465); GNAT7, GCN5-related N-acetyltransferase 7, chloroplastic (Q94AC8; experimental; PMID:32633465); GNAT10, GCN5-related N-acetyltransferase 10, chloroplastic (Q9C7G6; experimental; PMID:32633465); GNAT5, GCN5-related N-acetyltransferase 5, chloroplastic (Q9LR91; experimental; PMID:32633465); GNAT4, GCN5-related N-acetyltransferase 4, chloroplastic (Q9ZV08; experimental; PMID:25951519, PMID:32633465)

Literature: PMID:25951519, PMID:32633465
